Pathway figure: Proposed model of the role of BCA2 in the NFKB pathway
Paper: BCA2/Rabring7 Interferes with HIV-1 Proviral Transcription by Enhancing the SUMOylation of IκBα. Marta Colomer-Lluch, et al. J Virol. 2017 Apr 15;91(8):e02098-16. PMC5375697, F8
Automatic matches of the figure's words to Homo sapiens gene names (unchecked): NFKBIA, NFKB1, UBE2I

Caption: Proposed model of the role of BCA2 in the NF-κB pathway. (Left) BCA2 is induced in response to NF-κB. Upon activation, NF-κB is translocated to the nucleus to regulate the expression of NF-κB-responsive genes, such as BCA2, and the HIV-1 provirus. (Right) Once BCA2 is synthesized, it primarily localizes in the cytoplasm, where its upregulation provides negative regulatory feedback on NF-κB signaling by enhancing the SUMOylation of IκBα, an inhibitor of NF-κB. This posttranslational modification makes IκBα a more potent inhibitor, further sequestering NF-κB elements in the cytoplasm, thereby contributing to HIV-1 proviral repression.
